Data on one enzyme class from the literature (BRENDA)
Reaction: (indol-3-yl)ethanol + NADP+ = (indol-3-yl)acetaldehyde + NADPH + H+
Natural substrates and products in Cucumis sativus: indole-3-acetaldehyde + NADPH -> indole-3-ethanol + NADP+ [Bower 1976, Brown 1980]; indole-3-acetaldehyde + NADPH => indole-3-ethanol + NADP+ [Brown 1976]; indole-3-acetaldehyde + NADPH -> indole-3-ethanol + NADP+ (substrates hold key positions in the regulation of indole-3-acetic acid content in higher plants) [Ludwig-Muller 1989]
Substrates and products in Cucumis sativus: acetaldehyde + NADPH + H+ -> ethanol + NADP+ (very low activity only for isoenzyme TH) [Brown 1976]; butyraldehyde + NADPH -> butanol + NADP+ (low activity) [Brown 1976]; phenylacetone + NADPH -> phenylethanol + NADP+ (low activity) [Brown 1976]; propionaldehyde + NADPH -> propanol + NADP+ (very low activity only for isoenzyme TL) [Brown 1976]; trans-cinnamaldehyde + NADPH -> (2E)-3-phenylprop-2-en-1-ol + NADP+ (very low activity) [Brown 1976]
Cofactors in Cucumis sativus: NADP+ [Bower 1976, Brown 1976, Brown 1980, Ludwig-Muller 1989]
Metals and ions in Cucumis sativus: Ca2+ (29% activation at 2 mM) [Brown 1980]; Mg2+ (29% activation at 2 mM) [Brown 1980]; Mn2+ (39% activation at 2 mM) [Brown 1980]
Activators (+) in Cucumis sativus: NaCl (activation up to 0.1 M) [Brown 1976, Brown 1980]
Inhibitors (-) in Cucumis sativus: Cd2+ (complete inhibition at 2 mM) [Brown 1980]; Cu2+ (complete inhibition at 2 mM) [Brown 1980]; EDTA (40% inhibition at 1 mM) [Brown 1980]; Hg2+ (complete inhibition at 2 mM) [Brown 1980]; iodoacetate (22% inhibition at 1 mM) [Brown 1980]; KCN (73% inhibition at 1 mM) [Brown 1980]; N-ethylmaleimide (46% inhibition at 1 mM) [Brown 1980]; NADPH (inhibition at high concentrations) [Brown 1980]; NaF (35% inhibition at 1 mM) [Brown 1980]; NaN3 (slight inhibition at 1 mM) [Brown 1980]; dihydroxyacetonephosphate (non-competitive inhibition, Ki: 0.35 mM) [Ludwig-Muller 1989]
KM in Cucumis sativus: 0.067 mM for Indole-3-acetaldehyde (at pH 7.0, isoenzyme TH) [Brown 1976]; 0.133 mM for Indole-3-acetaldehyde (at pH 7.0, isoenzyme TL) [Brown 1976]; 0.2 mM for Indole-3-acetaldehyde (at pH 5.2, isoenzyme TH) [Brown 1976]; 0.25 mM for Indole-3-acetaldehyde (at pH 5.2, isoenzyme TL) [Brown 1976]; 0.011 mM for NADPH [Brown 1980]; 0.125 mM for Indole-3-acetaldehyde [Brown 1980]; 0.025 mM for Indole-3-acetaldehyde [Ludwig-Muller 1989]
Specific activity in Cucumis sativus: 0.002 µmol/min/mg (partial purified from seedlings) [Ludwig-Muller 1989]; 0.014 µmol/min/mg (partial purified from fruits) [Ludwig-Muller 1989]; 0.04 µmol/min/mg (cytosolic fraction) [Ludwig-Muller 1989]; 0.24 µmol/min/mg (purified from fruits) [Ludwig-Muller 1989]
Source tissue in Cucumis sativus: cotyledon [Bower 1976]; hypocotyl [Bower 1976]; seed [Bower 1976, Brown 1980, Ludwig-Muller 1989]; seed (two isoenzymes, TH and TL) [Brown 1976]; fruit [Ludwig-Muller 1989]
Molecular weight in Cucumis sativus: 17000 Da (isoenzyme TL, gel filtration) [Brown 1976]; 52000 Da (isoenzyme TH, gel filtration) [Brown 1976]; 32000 Da (gel filtration) [Brown 1980]
pH optimum in Cucumis sativus: 5.2 (second pH optimum at pH 7.0) [Brown 1976]
Purification in Cucumis sativus: partial [Bower 1976, Brown 1976, Brown 1980]; to homogeneity, chromatography steps, native PAGE [Ludwig-Muller 1989]
Natural substrates and products in Phycomyces blakesleeanus: indole-3-acetaldehyde + NADPH -> indole-3-ethanol + NADP+ [Ludwig-Muller 1990a]
Substrates and products in Phycomyces blakesleeanus: acetaldehyde + NADPH + H+ -> ethanol + NADP+ (very low activity) [Ludwig-Muller 1990a]; benzaldehyde + NADPH -> benzyl alcohol + NADP+ (2.5fold higher activity than for indole-3-acetaldehyde) [Ludwig-Muller 1990a]; dihydroxyacetonephosphate + NADPH -> glycerol 1-phosphate + NADP+ (well accepted substrate) [Ludwig-Muller 1990a]; indole-3-aldehyde + NADPH -> indole-3-ol + NADP+ (19% of the activity of indole-3-acetaldehyde) [Ludwig-Muller 1990a]; phenylacetaldehyde + NADPH + H+ -> phenylethanol + NADP+ (well accepted substrate) [Ludwig-Muller 1990a]
Cofactors in Phycomyces blakesleeanus: NADP+ (with NAD+ 10times lower activity) [Ludwig-Muller 1990a]
Metals and ions in Phycomyces blakesleeanus: Fe3+ (22% activation at 0.1 mM) [Ludwig-Muller 1990a]
Activators (+) in Phycomyces blakesleeanus: hydroxymethylindole (42% activation at 0.2 mM) [Ludwig-Muller 1990a]
Inhibitors (-) in Phycomyces blakesleeanus: Cu2+ (59% inhibition at 1 mM) [Ludwig-Muller 1990a]; Hg2+ (50% inhibition at 0.01 mM) [Ludwig-Muller 1990a]; Indole-3-aldehyde (slight inhibition at 0.2 mM) [Ludwig-Muller 1990a]; indole-3-glycolate (62% inhibition at 0.2 mM) [Ludwig-Muller 1990a]; KI (23% inhibition at 1 mM) [Ludwig-Muller 1990a]; Mn2+ (46% inhibition at 1 mM) [Ludwig-Muller 1990a]; NADP+ (non-competitive inhibition, half-maximal inhibition at 0.2 mM) [Ludwig-Muller 1990a]; Zn2+ (36% inhibition at 1 mM) [Ludwig-Muller 1990a]
KM in Phycomyces blakesleeanus: 0.024 mM for NADPH [Ludwig-Muller 1990a]; 0.2 mM for Indole-3-acetaldehyde [Ludwig-Muller 1990a]; 0.645 mM for dihydroxyacetone phosphate [Ludwig-Muller 1990a]
Specific activity in Phycomyces blakesleeanus: 0.06 µmol/min/mg (light-grown cells) [Ludwig-Muller 1990a]; 0.11 µmol/min/mg (dark-grown cells) [Ludwig-Muller 1990a]
Source tissue in Phycomyces blakesleeanus: cell culture (maximum enzyme activity from cultures after 48 h) [Ludwig-Muller 1990a]
pH optimum in Phycomyces blakesleeanus: 6-8 [Ludwig-Muller 1990a]
Temperature optimum in Phycomyces blakesleeanus: 30 °C [Ludwig-Muller 1990a]
Purification in Phycomyces blakesleeanus: partial [Ludwig-Muller 1990a]
Natural substrates and products in Brassica rapa subsp. pekinensis: indole-3-acetaldehyde + NADPH -> indole-3-ethanol + NADP+ [Ludwig-Muller 1990b]
Substrates and products in Brassica rapa subsp. pekinensis: acetaldehyde + NADPH + H+ -> ethanol + NADP+ (5fold higher activity than for indole-3-acetaldehyde) [Ludwig-Muller 1990b]; benzaldehyde + NADPH -> benzyl alcohol + NADP+ (65% of the activity compared to indole-3-acetaldehyde) [Ludwig-Muller 1990b]; phenylacetaldehyde + NADPH + H+ -> phenylethanol + NADP+ (2.4fold higher activity than for indole-3-acetaldehyde) [Ludwig-Muller 1990b]
Cofactors in Brassica rapa subsp. pekinensis: NADP+ [Ludwig-Muller 1990b]
Activators (+) in Brassica rapa subsp. pekinensis: indole-3-acetic acid (activation up to 0.05 mM) [Ludwig-Muller 1990b]; indole-3-ethanol (activation up to 0.1 mM) [Ludwig-Muller 1990b]
Inhibitors (-) in Brassica rapa subsp. pekinensis: indole-3-acetic acid (inhibitory above 0.05 mM) [Ludwig-Muller 1990b]; iodoacetate (33% inhibition at 0.1 mM) [Ludwig-Muller 1990b]; NADPH (inhibitory above 0.2 mM) [Ludwig-Muller 1990b]; p-chloromercuribenzoate (17% inhibition at 0.1 mM) [Ludwig-Muller 1990b]; p-chloromercuriphenylsulfonic acid (46% inhibition at 0.1 mM) [Ludwig-Muller 1990b]; p-hydroxymercuribenzoate (40% inhibition at 0.1 mM) [Ludwig-Muller 1990b]; tryptophan (inhibition at low concentrations) [Ludwig-Muller 1990b]
KM in Brassica rapa subsp. pekinensis: 0.036 mM for NADPH [Ludwig-Muller 1990b]; 0.125 mM for Indole-3-acetaldehyde [Ludwig-Muller 1990b]; 0.5 mM for phenylacetaldehyde [Ludwig-Muller 1990b]; 0.715 mM for acetaldehyde [Ludwig-Muller 1990b]
Source tissue in Brassica rapa subsp. pekinensis: leaf [Ludwig-Muller 1990b]
Molecular weight in Brassica rapa subsp. pekinensis: 32000 Da (gel filtration) [Ludwig-Muller 1990b]
pH optimum in Brassica rapa subsp. pekinensis: 6-7 [Ludwig-Muller 1990b]
Purification in Brassica rapa subsp. pekinensis: partial [Ludwig-Muller 1990b]
Natural substrates and products in Arabidopsis thaliana / Brassica napus / Brassica oleracea / Sinapis alba: indole-3-acetaldehyde + NADPH -> indole-3-ethanol + NADP+ [Ludwig-Muller 1990b]
Cofactors in Arabidopsis thaliana / Brassica napus / Brassica oleracea / Sinapis alba: NADP+ [Ludwig-Muller 1990b]
Source tissue in Arabidopsis thaliana / Brassica napus / Brassica oleracea / Sinapis alba: leaf [Ludwig-Muller 1990b]

Enzyme: EC 1.1.1.191: indole-3-acetaldehyde reductase (NADPH).
Class: Oxidoreductases > Acting on the CH-OH group of donors > With NAD+ or NADP+ as acceptor
Synonyms: indoleacetaldehyde (reduced nicotinamide adenine dinucleotide phosphate) reductase
BRENDA pathways: CDP-diacylglycerol biosynthesis; lipid metabolism; tryptophan metabolism
KEGG pathways: Biosynthesis of secondary metabolites; Butanoate metabolism; Glycerophospholipid metabolism; Glycolysis / Gluconeogenesis; Microbial metabolism in diverse environments; Pyruvate metabolism; Tryptophan metabolism
MetaCyc pathways: C20,20 CDP-archaeol biosynthesis; C25,25 CDP-archaeol biosynthesis; CDP-diacylglycerol biosynthesis I; CDP-diacylglycerol biosynthesis II; CDP-diacylglycerol biosynthesis III; L-tryptophan degradation V (side chain pathway); L-tryptophan degradation X (mammalian, via tryptamine); glucosylglycerol biosynthesis; phenylethanol biosynthesis; pyruvate fermentation to butanol I
Protein in Cucumis sativus: studied in [Bower 1976, Brown 1976, Brown 1980, Ludwig-Muller 1989]
Protein in Phycomyces blakesleeanus: studied in [Ludwig-Muller 1990a]
Protein in Brassica rapa subsp. pekinensis: chinese cabbage [Ludwig-Muller 1990b]
Protein in Arabidopsis thaliana / Brassica napus / Brassica oleracea / Sinapis alba: studied in [Ludwig-Muller 1990b]

References:
[Bower 1976] Bower, P.J.; Brown, H.M.; Purves, W.K. Auxin biogenesis. Subcellular compartimentation of indoleacetaldehyde reductases in cucumber seedlings (1976), Plant Physiol., 57, 850-854.
[Brown 1976] Brown, H.M.; Purves, W.K. Isolation and characterization of indole-3-acetaldehyde reductases from Cucumis sativus (1976), J. Biol. Chem., 251, 907-913.
[Brown 1980] Brown, H.M.; Purves, W.K. Indoleacetaldehyde reductase of Cucumis sativus L. Kinetic properties and role in auxin biosynthesis (1980), Plant Physiol., 65, 107-113.
[Ludwig-Muller 1989] Ludwig-Muller, J.; Hilgenberg, W. Purification of NADPH-specific indole-3-acetaldehyde reductase from Cucumis sativus by two-dimensional native polyacrylamide gel electrophoresis (1989), Physiol. Plant., 77, 613-619.
[Ludwig-Muller 1990a] Ludwig-Muller, J.; Schramm, P.; Hilgenberg, W. Indole-3-acetaldehyde reductase in Phycomyces blakesleeanus. Characterization of the enzyme (1990), Physiol. Plant., 80, 472-478.
[Ludwig-Muller 1990b] Ludwig-Muller, J.; Hilgenberg, W. Identification of indole-3-acetaldehyde and indole-3-acetaldehyde reductase in Chinese cabbage (1990), Physiol. Plant., 80, 541-548.